Organism: Homo sapiens
Source: HGNC, mainclass

Members (11):
1. AQR, DNA2, HELZ, HELZ2, IGHMBP2, MOV10, MOV10L1, SETX, UPF1, ZGRF1, ZNFX1

Category: UPF1 like RNA helicases